*Transport, Peroxisomal in an unnamed organism
Subsystem of  (BioModels MODEL2408040003), a genome-scale metabolic model of an unnamed organism. It holds 73 reactions.

- L_Glutamine [cytosol] ⇌ L_Glutamine [glycosome]. L_Glutamine transport, no gene assigned.
- glucosamine [cytosol] ⇌ glucosamine [glycosome]. glucosamine transport, no gene assigned.
- N-acetyl glucosamine [cytosol] ⇌ N-acetyl glucosamine [glycosome]. N-acetyl glucosamine transport, no gene assigned.
- N Acetyl D glucosamine 6 phosphate [cytosol] ⇌ N Acetyl D glucosamine 6 phosphate [glycosome]. N-acetyl glucosamine 6 phosphate transport, no gene assigned.
- Coenzyme_A [cytosol] ⇌ Coenzyme_A [glycosome]. CoA  transporter, no gene assigned.
- L_Ornithine [glycosome] ⇌ L_Ornithine [cytosol]. orn  L  transport, no gene assigned.
- Glycerol [cytosol] ⇌ Glycerol [glycosome]. glycerol  transport   glycosomal, no gene assigned.
- Sedoheptulose 7 phosphate [cytosol] ⇌ Sedoheptulose 7 phosphate [glycosome]. sedoheptulose  7  phosphate  isomerase  exchange, no gene assigned.
- Hydroxymethylglutaryl_CoA [glycosome] ⇌ Hydroxymethylglutaryl_CoA [cytosol]. Hydroxymethylglutaryl  CoA  reversible  glycosomal  transport, no gene assigned.
- L Ribulose 5 phosphate [cytosol] ⇌ L Ribulose 5 phosphate [glycosome]. L  ribulose  5  phosphate  transport  glycosomal, no gene assigned.
- Tetradecanoyl CoA n C140CoA [cytosol] ⇌ Tetradecanoyl CoA n C140CoA [glycosome]. tdcoa  transport, no gene assigned.
- 3 Phospho D glyceroyl phosphate [cytosol] ⇌ 3 Phospho D glyceroyl phosphate [glycosome]. 1  3  diphosphoglycerate  transport   cytosol  to  glycosome, no gene assigned.
- Stearyl CoA n C180CoA [cytosol] ⇌ Stearyl CoA n C180CoA [glycosome]. strcoa  transport, no gene assigned.
- D Ribulose 5 phosphate [cytosol] ⇌ D Ribulose 5 phosphate [glycosome]. ribulose  5  phosphate  transport  glycosomal, no gene assigned.
- L_Arginine [cytosol] ⇌ L_Arginine [glycosome]. arginine  transport, no gene assigned.
- Xanthine [cytosol] ⇌ Xanthine [glycosome]. xanthine  reversible  transport  glycosomal, no gene assigned.
- alpha Linoyl CoA n C1839 12 15CoA [cytosol] ⇌ alpha Linoyl CoA n C1839 12 15CoA [glycosome]. alincoa  transport, no gene assigned.
- cis 2 Methyl 5 isopropylhexa 2 5 dienoyl CoA [cytosol] ⇌ cis 2 Methyl 5 isopropylhexa 2 5 dienoyl CoA [glycosome]. c2m26dcoa  transport, no gene assigned.
- D Erythrose 4 phosphate [cytosol] ⇌ D Erythrose 4 phosphate [glycosome]. D  erythrose  4  phosphate  glycosomal  transport  via  diffusion, no gene assigned.
- Palmitoyl CoA n C160CoA [cytosol] ⇌ Palmitoyl CoA n C160CoA [glycosome]. PMTCOA  transport, no gene assigned.
- alpha D Ribose 5 phosphate [cytosol] ⇌ alpha D Ribose 5 phosphate [glycosome]. Ribose  5  phosphate  exchange   glycosomal, no gene assigned.
- 1 Acyl sn glycerol 3 phosphate [cytosol] ⇌ 1 Acyl sn glycerol 3 phosphate [glycosome]. 1ag3p LM  transport, no gene assigned.
- beta D glucose 6 phosphate [cytosol] ⇌ beta D glucose 6 phosphate [glycosome]. glucose  6  phosphate  transport  glycosomal, no gene assigned.
- D_Ribulose [cytosol] ⇌ D_Ribulose [glycosome]. D  ribulose  transport  glycosomal, no gene assigned.
- Phosphate [cytosol] + H [cytosol] ⇌ H [glycosome] + Phosphate [glycosome]. phosphate  peroxisomal  transport  via  proton  symport, no gene assigned.
- L_Malate [glycosome] ⇌ L_Malate [cytosol]. malate  transport   glycosomal, no gene assigned.
- Farnesyl_diphosphate [cytosol] ⇌ Farnesyl_diphosphate [glycosome]. Farnesyl  diphosphate  transport  glycosome, no gene assigned.
- UMP [cytosol] ⇌ UMP [glycosome]. UMP  glycosome  transport, no gene assigned.
- beta D glucose [cytosol] ⇌ beta D glucose [glycosome]. beta  glucose  transport   glycosomal, no gene assigned.
- D_Xylulose [cytosol] ⇌ D_Xylulose [glycosome]. D  Xylulose  transport  glycosomal, no gene assigned.
- Urea [cytosol] ⇌ Urea [glycosome]. Urea  transport, no gene assigned.
- dTDPglucose [cytosol] ⇌ dTDPglucose [glycosome]. dTDPglc  transport  glycosomal, no gene assigned.
- Orotate [cytosol] ⇌ Orotate [glycosome]. Orotate  glycosome  transport, no gene assigned.
- D_Mannose [cytosol] ⇌ D_Mannose [glycosome]. D  mannose  transport   glycosomal, no gene assigned.
- Dihydroxyacetone_phosphate [cytosol] ⇌ Dihydroxyacetone_phosphate [glycosome]. DHAP transport, no gene assigned.
- Methylglyoxal [glycosome] ⇌ Methylglyoxal [cytosol]. mthgxl  transport glycosomal, no gene assigned.
- Glyceraldehyde 3 phosphate [cytosol] ⇌ Glyceraldehyde 3 phosphate [glycosome]. Glyceraldehyde  3  phosphate  transport   cytosol  to  glycosome, no gene assigned.
- Oleoyl CoA n C1819CoA [cytosol] ⇌ Oleoyl CoA n C1819CoA [glycosome]. olcoa  transport, no gene assigned.
- D Tagatose 6 phosphate [cytosol] ⇌ D Tagatose 6 phosphate [glycosome]. TAG6P  transport  glycosomal, no gene assigned.
- sn Glycerol 3 phosphate [cytosol] ⇌ sn Glycerol 3 phosphate [glycosome]. glycerol  3  phosphate  transport   glycosomal, no gene assigned.
- dTDP_galactose [cytosol] ⇌ dTDP_galactose [glycosome]. dTDPgal  transport  glycosomal, no gene assigned.
- trans 2 Methyl 5 isopropylhexa 2 5 dienoyl CoA [cytosol] ⇌ trans 2 Methyl 5 isopropylhexa 2 5 dienoyl CoA [glycosome]. t2m26dcoa  transport, no gene assigned.
- L_Ribulose [cytosol] ⇌ L_Ribulose [glycosome]. L  ribulose  transport  glycosomal, no gene assigned.
- D_Fructose [cytosol] ⇌ D_Fructose [glycosome]. Fructose  transport  glycosome  cytosol, no gene assigned.
- D Glucosamine 6 phosphate [cytosol] ⇌ D Glucosamine 6 phosphate [glycosome]. D  glucosamine  6  phosphate  transport  glycosomal, no gene assigned.
- Inosine [cytosol] ⇌ Inosine [glycosome]. Inosine  reversible  transport  glycosomal, no gene assigned.
- Diphosphate [cytosol] ⇌ Diphosphate [glycosome]. PPI  glycosome  transport, no gene assigned.
- Squalene [glycosome] ⇌ Squalene [cytosol]. squalene  glycosomal  transport, no gene assigned.
- Succinate [cytosol] ⇌ Succinate [glycosome]. succinate  transporter 59  glycosomal, no gene assigned.
- Oxaloacetate [glycosome] ⇌ Oxaloacetate [cytosol]. oxaloacetate  transport   glycosomal, no gene assigned.
- Phosphoenolpyruvate [cytosol] ⇌ Phosphoenolpyruvate [glycosome]. Phosphoenolpyruvate  transport   glycosome  to  cytosol, no gene assigned.
- D_Galactose [cytosol] ⇌ D_Galactose [glycosome]. D  Galactose  transport  glycosomal, no gene assigned.
- CO2 [cytosol] ⇌ CO2 [glycosome]. CO2  peroxisomal  transport, no gene assigned.
- gamma Linoyl CoA n C1836 9 12CoA [cytosol] ⇌ gamma Linoyl CoA n C1836 9 12CoA [glycosome]. glincoa  transport, no gene assigned.
- D_Lactate [cytosol] ⇌ D_Lactate [glycosome]. lac  D  glycosome  transport, no gene assigned.
- D Xylulose 5 phosphate [cytosol] ⇌ D Xylulose 5 phosphate [glycosome]. xylulose  5  phosphate  transport  glycosomal, no gene assigned.
- Linoleoyl CoA n C1829 12CoA [cytosol] ⇌ Linoleoyl CoA n C1829 12CoA [glycosome]. lincoa  transport, no gene assigned.
- 3 Oxoadipyl CoA [cytosol] ⇌ 3 Oxoadipyl CoA [glycosome]. oxadpcoa  transport, no gene assigned.
- UDPglucose [cytosol] ⇌ UDPglucose [glycosome]. UDPglucose  glycosome  transport, no gene assigned.
- alpha D Galactose 1 phosphate [cytosol] ⇌ alpha D Galactose 1 phosphate [glycosome]. GAL1P  transport  glycosomal, no gene assigned.
- alpha D glucose [cytosol] ⇌ alpha D glucose [glycosome]. alpha  glucose  transport   glycosomal, no gene assigned.
- UDPgalactose [cytosol] ⇌ UDPgalactose [glycosome]. UDPgalactose  glycosome  transport, no gene assigned.
- 6 Phospho D gluconate [cytosol] ⇌ 6 Phospho D gluconate [glycosome]. 6  Phospho  D  gluconate  transport  glycosome, no gene assigned.
- Hypoxanthine [cytosol] ⇌ Hypoxanthine [glycosome]. Hypoxanthine  reversible  transport  glycosomal, no gene assigned.
- L_Asparagine [cytosol] ⇌ L_Asparagine [glycosome]. L  asparagine  transport  glycosome, no gene assigned.
- D Tagatose 1 6 biphosphate [cytosol] ⇌ D Tagatose 1 6 biphosphate [glycosome]. TAGDP  transport  glycosomal, no gene assigned.
- L_Aspartate [cytosol] ⇌ L_Aspartate [glycosome]. L  aspartate  transport  glycosome, no gene assigned.
- 5 Carboxy 2 pentenoyl CoA [glycosome] ⇌ 5 Carboxy 2 pentenoyl CoA [cytosol]. 5c2pcoa  transport, no gene assigned.
- Adenosine [cytosol] ⇌ Adenosine [glycosome]. adenosine  transport, no gene assigned.
- Xanthosine 5 phosphate [cytosol] ⇌ Xanthosine 5 phosphate [glycosome]. XMP  glycosomal  transport, no gene assigned.
- D Mannose 1 phosphate [cytosol] ⇌ D Mannose 1 phosphate [glycosome]. man1p  transport   glycosomal, no gene assigned.
- 3 Phospho D glycerate [glycosome] ⇌ 3 Phospho D glycerate [cytosol]. 3  Phospho  D  glycerate  transport   glycosome  to  cytosol, no gene assigned.
- D Fructose 6 phosphate [cytosol] ⇌ D Fructose 6 phosphate [glycosome]. Fructose  6  phosphate  transport  glycosome  cytosol, no gene assigned.